Reaction: NADH + Trans-Tetradec-2-enoyl-[acyl-carrier protein] = myristoyl-[acyl-carrier protein] + NAD(+)
Not balanced or not checked.
Compounds:
- NADH (MNXM10; chebi:57945), C21H27N7O14P2, charge -2, SMILES NC(=O)C1=CN([C@@H]2O[C@H](COP(=O)([O-])OP(=O)([O-])OC[C@H]3O[C@@H](N4C=NC5=C4N=CN=C5N)[C@H](O)[C@@H]3O)[C@@H](O)[C@H]2O)C=CC1
- Trans-Tetradec-2-enoyl-[acyl-carrier protein] (MNXM728721; biggM:tmrs2eACP), C25H45N2O8PS*, charge -1, SMILES [*]OP(=O)([O-])OCC(C)(C)C(O)C(=O)NCCC(=O)NCCSC(=O)C=CCCCCCCCCCCC
- myristoyl-[acyl-carrier protein] (MNXM728548; chebi:50651), C14H27OS*, charge 0, SMILES [*]SC(=O)CCCCCCCCCCCCC
- NAD(+) (MNXM8; chebi:57540), C21H26N7O14P2, charge -1, SMILES NC(=O)C1=CC=C[N+]([C@@H]2O[C@H](COP(=O)([O-])OP(=O)([O-])OC[C@H]3O[C@@H](N4C=NC5=C4N=CN=C5N)[C@H](O)[C@@H]3O)[C@@H](O)[C@H]2O)=C1

The same reaction in each source database:
- BiGG: Myristoyl-ACP (n-C14:0ACP) + Nicotinamide adenine dinucleotide = H+ + Nicotinamide adenine dinucleotide - reduced + Trans-Tetradec-2-enoyl-[acyl-carrier protein]

Names: Enoyl-[acyl-carrier-protein] reductase (NADH) (C14:0 forming)(mitochondrial); Enoyl-[acyl-carrier-protein] reductase (NADH) (n-C14:0)
EC numbers: 2.3.1.-
Source identifiers: BiGG EAR140_m, BiGG EAR140x, BiGG EAR140x_1
MetaNetX MNXR97851
